Organism: Escherichia coli K-12 MG1655
EC: 3.4.17.13
Location: Cytoplasm
General function: Defense mechanisms
Specific function: Releases the terminal D-alanine residue from the cytoplasmic tetrapeptide recycling product L-Ala-gamma-D-Glu-meso- Dap-D-Ala. To a lesser extent, can also cleave D-Ala from murein derivatives containing the tetrapeptide, i.e. MurNAc-tetrapeptide, UDP-MurNAc-tetrapeptide, GlcNAc-MurNAc-tetrapeptide, and GlcNAc- anhMurNAc-tetrapeptide. Does not act on murein sacculi or cross- linked muropeptides. The tripeptides produced by the lcdA reaction can then be reused as peptidoglycan building blocks; lcdA is thereby involved in murein recycling. Is also essential for viability during stationary phase

Reactions
GlcNAc-MurNAc-L-alanyl-gamma-D-glutamyl-meso-diaminopimelyl-D-alanine + Water => GlcNAc-MurNAc-L-alanyl-gamma-D-glutamyl-meso-diaminopimelate + D-Alanine

Metabolites
1,6-Anhydrous-N-Acetylmuramyl-tetrapeptide; 1,6-Anhydrous-N-Acetylmuramyl-tripeptide; D-Alanine; GlcNAc-MurNAc-L-alanyl-gamma-D-glutamyl-meso-diaminopimelyl-D-alanine; L-Ala-gamma-D-Glu-Dap; L-Alanine; L-alanine-D-glutamate-meso-2,6-diaminoheptanedioate; L-Alanine-D-glutamate-meso-2,6-diaminoheptanedioate-D-alanine; N-Acetyl-D-glucosamine(anhydrous)N-Acetylmuramyl-tetrapeptide; N-Acetyl-D-glucosamine(anhydrous)N-Acetylmuramyl-tripeptide; UDP-N-Acetylmuramoyl-L-alanyl-D-glutamyl-meso-2,6-diaminoheptanedioate; UDP-N-Acetylmuramoyl-L-alanyl-D-glutamyl-meso-2,6-diaminoheptanedioate-D-alanine; Water

References
PMID 9278503, PMID 16738553, PMID 8905232, PMID 18535144, PMID 10428950

Protein: Murein tetrapeptide carboxypeptidase (ldcA, b1192, UniProt P76008); also called LD-carboxypeptidase A, Muramoyltetrapeptide carboxypeptidase